Organism: Xanthomonas campestris pv. campestris (strain ATCC 33913 / DSM 3586 / NCPPB 528 / LMG 568 / P 25)

Sub-pathway: glycine from L-serine
Step 1 of 1: Serine hydroxymethyltransferase, gene glyA (XCC0690), UniProt Q8PCN4, EC 2.1.2.1
  (6R)-5,10-methylene-5,6,7,8-tetrahydrofolate + glycine + H2O = (6S)-5,6,7,8-tetrahydrofolate + L-serine [RHEA:15481]
  Cofactors: pyridoxal 5'-phosphate
  Location: Cytoplasm
  Evidence for the pathway: by sequence model

Pathway: glycine biosynthesis (amino-acid biosynthesis) in Xanthomonas campestris pv. campestris (strain ATCC 33913 / DSM 3586 / NCPPB 528 / LMG 568 / P 25).
